Rangap1: innate immunity interactions
Curated in InnateDB. Organism: Mus musculus.

- Complex of 291 interactors (physical association; G3bp1 rna, Mug1 rna, Sepsecs rna, Kif24 rna, Rtn3 rna, Tmem210 rna, Bpifb5 rna, Bcas1 rna, Mamld1 rna, 4933411K16Rik rna, Mfge8 rna, Tead3 rna, Cope rna, P4htm rna, Dnttip1 rna, Rab11fip2 rna, Dnajc10 rna, Src rna, Fbxo28 rna, Fstl4 rna, Mrpl15 rna, Zc3h10 rna, Mob3b rna, Mt4 rna, Bdkrb1 rna, Hmox1 rna, 6030452D12Rik rna, Ubr3 rna, Ikbke rna, Ctnna1 rna, Dcaf7 rna, Kndc1 rna, Camk1g rna, Dcaf5 rna, Hira rna, Ranbp2 rna, Kpnb1 rna, Mink1 rna, BC025446 rna, 1700019G17Rik rna, Ddx17 rna, Taar9 rna, Pgf rna, Mapk8ip2 rna, Rps2 rna, Slc25a4 rna, Chid1 rna, Slc25a1 rna, Pycrl rna, Tmprss3 rna, Gm6460 rna, Draxin rna, Tnxb rna, Fus rna, Rangap1 rna, Stk17b rna, Gtpbp6 rna, Fgfr4 rna, Miox rna, 2310061C15Rik rna, Tnrc6c rna, Nlrc5 rna, Epn1 rna, Dlst rna, Neu1 rna, Asb13 rna, Rere rna, Luc7l2 rna, Srsf1 rna, Ccnc rna, Ebf4 rna, Chd4 rna, Mknk2 rna, Hadh rna, Scarf2 rna, 2310036O22Rik rna, Acsf2 rna, Cxcr4 rna, Ddi2 rna, Mtch2 rna, Zfp692 rna, Ifngr2 rna, March6 rna, Rundc3a rna, Snhg3 rna, Kpna2 rna, Sox15 rna, BC005537 rna, Hdac10 rna, Pcsk7 rna, Npm3 rna, Pfkl rna, Gabarap rna, Serpina10 rna, Ddx51 rna, Sdk2 rna, Csnk1g2 rna, Pi4ka rna, Rnf115 rna, Sumo3 rna, Gnpat rna, Masp2 rna, Tbrg4 rna, Vamp2 rna, Sdf2l1 rna, Alg9 rna, Cth rna, Parvg rna, Tssk5 rna, Sh3rf1 rna, Zranb2 rna, Sec24c rna, Recql5 rna, Psmd6 rna, Parl rna, Rsl24d1 rna, Rnf5 rna, Mdn1 rna, Rab4b rna, Rexo1 rna, Thumpd3 rna, Atp13a2 rna, Pou2af1 rna, Timm23 rna, Chd3 rna, Tmbim6 rna, Ifrd2 rna, Srsf5 rna, Gnas rna, Smg5 rna, Hnrnpab rna, Mal rna, Pex19 rna, Srpr rna, Rnf4 rna, Olfr1163 rna, Traf2 rna, Bap1 rna, Aspa rna, Shisa5 rna, Acaca rna, Ddx50 rna, Olfr684 rna, Rbx1 rna, Coq6 rna, Dtnb rna, Eif4g1 rna, Morc2a rna, Opn5 rna, Anapc2 rna, Lrrc33 rna, Rabggtb rna, Pdia6 rna, Tcf3 rna, Glt8d1 rna, Wdr61 rna, Inhbb rna, Adnp2 rna, Ilf3 rna, Ubp1 rna, Ranbp3 rna, R3hdm1 rna, Mcm7 rna, Xrn2 rna, Hiat1 rna, Mcm4 rna, Pa2g4 rna, P2rx4 rna, Dand5 rna, Slc29a1 rna, Elovl1 rna, Ccna2 rna, Rbm38 rna, Dtymk rna, Appbp2 rna, ORF61 rna, Mef2d rna, Mkrn1 rna, Tkt rna, Ddx49 rna, Dgkz rna, Amy1 rna, Nat10 rna, Ankzf1 rna, Cabin1 rna, Ptp4a2 rna, Lactb2 rna, Pml rna, Imp3 rna, Polr2d rna, Bst2 rna, Emd rna, 2010204K13Rik rna, D4Wsu53e rna, Lrrc71 rna, Rcl1 rna, Arhgap23 rna, Ahcy rna, Bhlhe40 rna, Cyb5r1 rna, Bag3 rna, Ivns1abp rna, Lphn1 rna, Ak2 rna, Spcs3 rna, Tug1 rna, Nedd8 rna, B4galt1 rna, Pitpnm2 rna, 2410001C21Rik rna, Actc1 rna, Rasal1 rna, Rnf123 rna, TDPOZ1 rna, 1300001I01Rik rna, Xrcc6bp1 rna, Rer1 rna, Cyb5b rna, Pcnp rna, Stmn1 rna, Nup62 rna, Gna11 rna, Ncapd2 rna, Dpp7 rna, Vipas39 rna, Arfgap1 rna, Cd72 rna, Mll2 rna, Klhdc2 rna, Mll3 rna, Rmnd1 rna, 2810008D09Rik rna, Wdr77 rna, Slc35c2 rna, Tlk2 rna, Pdcd6 rna, Irf3 rna, Rgl2 rna, Rrnad1 rna, Clk1 rna, BC005624 rna, Zcchc17 rna, Fermt3 rna, Dync1li1 rna, Ing4 rna, Ace rna, Mettl22 rna, Tef rna, Dnaja3 rna, Pafah1b3 rna, Pdcd11 rna, Atp2a1 rna, Sall1 rna, Ctsa rna, Atg4d rna, Rbm6 rna, Slc25a12 rna, Psmb7 rna, Dctn2 rna, Ino80 rna, Chtop rna, Fbxl3 rna, Bmi1 rna, Csnk1d rna, Arl1 rna, Clcn4-2 rna, Tuba3a rna, Oxct1 rna, Trim25 rna, Tbc1d23 rna, Pnp rna, Mbtd1 rna, Trim11 rna, Akt3 rna, Kif1c rna, Prpsap1 rna, Smap2 rna, Larp1 rna, Olfr456 rna, Supt4h1 rna, Spata2 rna, Uhrf1bp1l rna, Sae1 rna). rna immunoprecipitation, B cell, spleen, PMID 23553835
- Eed interacts with Rangap1 (physical association). coimmunoprecipitation, stem cell, embryo, PMID 24457600; affinity chromatography technology, PMID 24457600